Organism: Gallus gallus
Source: PhosphoSitePlus kinase-substrate dataset
Notation: residue and position, then seven residues on each side, with modifiable residues in lower case

Substrates (2):
- CNN1 (calponin 1): T259 GASQQGMtVYGLPRQ in Calponin (in vitro, human kinase); S175 MGtNKFAsQQGMtAY in Calponin (in vitro, human kinase); T184 QGMtAYGtRRHLYDP in Calponin (in vitro, human kinase); T180 FAsQQGMtAYGtRRH in Calponin (in vitro, human kinase); T170 IIGLQMGtNKFAsQQ in Calponin (in vitro, human kinase)
- PPP1R12A (protein phosphatase 1 regulatory subunit 12A): T850 PREKRRstGVSFWTQ (in vivo and in vitro, human kinase); T695 ARQSRRstQGVTLTD (in vitro, human kinase); S849 RPREKRRstGVSFWT (in vitro, human kinase)

Kinase: ROCK1 (Rho-associated, coiled-coil containing protein kinase 1)
